# wbbK, lipopolysaccharide biosynthesis protein (Escherichia coli K-12)

Lipid-related gene in the LIPID MAPS Proteome Database (LMP007607). Gene ID 946555. UniProt P37751.

Synonyms: ECK2026; JW2017; yefI
Function: May be a glycosyltransferase involved in the transfer of UDP-GalF and UDP-glucose.
Pathway: Bacterial outer membrane biogenesis; lipopolysaccharide biosynthesis.
Subcellular Location: Cell inner membrane {ECO:0000305}; Peripheral membrane protein {ECO:0000305}.
GO function: transferase activity (IEA)
GO process: lipopolysaccharide biosynthetic process (IEA)
GO component: plasma membrane (IEA)
Domains: Glycosyl transferase, family 1